LRP4: pathway-derived functional interactions
Reactome functional interaction network. Organism: Homo sapiens.

- LRP4 is acted on by [catalysis] APH1B, MMP14, MMP15, NCSTN, PSEN1, PSEN2, PSENEN.
- LRP4 is functionally linked, without direction, to [same complex, shared input] AGRN.
- LRP4 is functionally linked, without direction, to [same complex] MUSK.